Elavl4 (MGI:MGI:107427)
GO-CAM causal activity model. Organism: Mus musculus.

Annotated activities:
- Elavl4 has mRNA binding [direct assay: PMID 23836929]
- Elavl4 acts causally upstream of or within locomotory behavior [mutant phenotype: PMID 24599466]
- Elavl4 acts causally upstream of or within learning [mutant phenotype: PMID 24599466]
- Elavl4 acts causally upstream of or within cerebral cortex neuron differentiation [direct assay: PMID 32245946]
- Elavl4 acts causally upstream of or within dendrite morphogenesis (occurs in cerebral cortex) [mutant phenotype: PMID 24599466]
- Elavl4 acts causally upstream of or within dendrite morphogenesis (occurs in hippocampus CA3) [mutant phenotype: PMID 24599466]